aerobic respiration III (alternative oxidase pathway) (MetaCyc pathway; reactions matched in BKMS-react)

- NADH:ubiquinone reductase (H+-translocating) (EC 7.1.1.2) [Homo sapiens NDUFS1, NDUFS2, NDUFS3, NDUFS7, NDUFS8, NDUFV1, NDUFV2, MT-ND1, MT-ND2, MT-ND3, MT-ND4L, MT-ND4; Mus musculus Ndufs1, Ndufs2, Ndufs3, Ndufs7, Ndufs8, Ndufv1, Ndufv2, Mtnd1, mt-Nd2, mt-Nd3, Mtnd4l, Mtnd4; Arabidopsis thaliana At1g79010, At1g16700, EMB1467, NAD7, NAD9, At5g11770, At5g08530, At4g02580, ND1, ND2, ND3, ND4L; Bacillus subtilis subsp. subtilis str. 168 ahpF]; NADH:ubiquinone reductase (Na+-transporting) (EC 7.2.1.1); NADPH dehydrogenase (quinone) (EC 1.6.5.10) [Homo sapiens CBR3, CBR4; Mus musculus Cbr3, Cbr4; Escherichia coli K-12 mdaB, nfsA]; NADH dehydrogenase (quinone) (EC 1.6.5.11); NAD(P)H dehydrogenase (quinone) (EC 1.6.5.2) [Homo sapiens NQO1; Mus musculus Nqo1; Escherichia coli K-12 chrR, kefF, kefG, nfsB, wrbA, qorB; Arabidopsis thaliana FQR1, At4g27270, At4g36750, At5g58800, NQR]; NADH:quinone reductase (non-electrogenic) (EC 1.6.5.9) [Saccharomyces cerevisiae S288C NDE1, NDE2, NDI1; Escherichia coli K-12 ndh; Arabidopsis thaliana NDA1, NDA2, NDB1, NDB2, NDB3, NDB4, NDC1]; NADH dehydrogenase (EC 1.6.99.3); dihydrolipoyl dehydrogenase (EC 1.8.1.4) [Homo sapiens DLD; Mus musculus Dld; Saccharomyces cerevisiae S288C LPD1; Escherichia coli K-12 lpdA; Arabidopsis thaliana LPD1, LPD2; Bacillus subtilis subsp. subtilis str. 168 pdhD, bfmBC, acoL]; alcohol dehydrogenase (EC 1.1.1.1) [Homo sapiens ADH1A, ADH1B, ADH1C, ADH6, ADH7, ADH5; Mus musculus Adh1, Adh7, Adh5; Saccharomyces cerevisiae S288C ADH1, ADH2, ADH3, ADH4, ADH5, SFA1; Escherichia coli K-12 yiaY, adhE, adhP, eutG, frmA; Arabidopsis thaliana ADH1, At1g22430, At1g22440, At1g32780, At1g64710, At4g22110, At5g24760, At5g42250, ADH2]: NADH + ubiquinone + 6 H+[side 1] = NAD+ + ubiquinol + 7 H+[side 2]
   note: natural substrates, multi-step reaction
   ids: KEGG R02163; MetaCyc NADH-DEHYDROG-A-RXN,RXN0-5330; SABIO-RK 11397,566; BRENDA BR36921,BS377313
- ubiquinol oxidase (non-electrogenic) (EC 1.10.3.11) [Arabidopsis thaliana AOX1A, AOX1B, AOX1C, AOX2, AOX3, AOX4];  (EC 1.11.1); peroxidase (EC 1.11.1.7) [Homo sapiens EPX, LPO; Mus musculus Epx, Lpo; Arabidopsis thaliana PER10, PER11, PER12, PER13, PER14, PER15, PER16, PER17, PER18, PER19, PER1, PER20]; ubiquinol oxidase (H+-transporting) (EC 7.1.1.3) [Escherichia coli K-12 appB, appC, cyoB]; menaquinol oxidase (H+-transporting) (EC 7.1.1.5); quinol oxidase (electrogenic, proton-motive force generating) (EC 7.1.1.7) [Escherichia coli K-12 cydA, cydB, cydX; Bacillus subtilis subsp. subtilis str. 168 cydA, cydB]: 2 ubiquinol + O2 + n H+[side 1] = 2 ubiquinone + 2 H2O + n H+[side 2]
   note: natural substrates
   ids: MetaCyc RXN-19778,RXN-21817,RXN-6883,RXN0-5266,RXN0-5268; BRENDA BR49581,BS424473,BS442059
- succinate dehydrogenase (EC 1.3.5.1) [Homo sapiens SDHA, SDHB; Mus musculus Sdha, Sdhb; Saccharomyces cerevisiae S288C SDH1, SDH2, YJL045W; Escherichia coli K-12 frdA, frdB, sdhA, sdhB; Arabidopsis thaliana SDH1-1, SDH1-2, SDH2-1, SDH2-2, SDH2-3; Bacillus subtilis subsp. subtilis str. 168 sdhA, sdhB]: succinate + ubiquinone = fumarate + ubiquinol
   note: natural substrates
   ids: MetaCyc SUCCINATE-DEHYDROGENASE-UBIQUINONE-RXN; SABIO-RK 11395,11396,258; BRENDA BS258746,BS406705
Gene names in square brackets are Swiss-Prot proteins with that EC number.